# long-chain-aldehyde,FMNH2:oxygen oxidoreductase (1-hydroxylating, luminescing)
KEGG reaction R10551

Equation
Long-chain aldehyde + Reduced FMN + Oxygen <=> Long-chain fatty acid + hn + FMN + H2O

Compounds
* H2O (C00001, H2O)
* Oxygen (C00007, O2)
* FMN (C00061, C17H21N4O9P)
* hn (C00205)
* Long-chain aldehyde (C00609, C3H5OR)
* Long-chain fatty acid (C00638, C3H5O2R)
* Reduced FMN (C01847, C17H23N4O9P)

Substrate-product pairs
* Long-chain aldehyde / Long-chain fatty acid (RC00080)
* FMN / Reduced FMN (RC00126)

Enzymes
* bacterial luciferase (EC 1.14.14.3)

Orthologs
* alkanal monooxygenase alpha chain (luxA, K00494)
* alkanal monooxygenase beta chain (luxB, K15854)
